# Class C Vps complex (VPS11, VPS18, VPS16)

Organism: Homo sapiens

## Subunits
Vacuolar protein sorting-associated protein 11 homolog (VPS11, UniProt Q9H270). May play a role in vesicle-mediated protein trafficking to lysosomal compartments and in membrane docking/fusion reactions of late endosomes/lysosomes.
Vacuolar protein sorting-associated protein 16 homolog (VPS16, UniProt Q9H269). May play a role in vesicle-mediated protein trafficking to lysosomal compartments and in membrane docking/fusion reactions of late endosomes/lysosomes.
Vacuolar protein sorting-associated protein 18 homolog (VPS18, UniProt Q9P253). May play a role in vesicle-mediated protein trafficking to lysosomal compartments and in membrane docking/fusion reactions of late endosomes/lysosomes.